KCNJ18 (Homo sapiens): relations recorded in Comparative Toxicogenomics Database

KCNJ18 is affected by N(alpha)-methyl-L-tryptophan [PMID 31054353]; formaldehyde [PMID 27905399].